A KEGG ortholog group

[Functional classification]
- KEGG Orthology (KO) > Brite Hierarchies > Protein families: signaling and cellular processes > Domain-containing proteins not elsewhere classified
- Domain-containing proteins not elsewhere classified > Fibronectin (FN) domain-containing proteins > Fibronectin type III domain-containing proteins

The ortholog described above: ankyrin repeat and fibronectin type-III domain-containing protein 1
KEGG ortholog K24478
Symbol: ANKFN1

[Genes in model organisms]
- Homo sapiens (human): ANKFN1
- Mus musculus (house mouse): Ankfn1
- Drosophila melanogaster (fruit fly): wake
- Caenorhabditis elegans (nematode): R07E4.1
- Rattus norvegicus (rat): Ankfn1
- Danio rerio (zebrafish): ankfn1a, ankfn1b

[References]
- Zhang S et al. Nmf9 Encodes a Highly Conserved Protein Important to Neurological Function in Mice and Flies. PLoS Genet 11:e1005344 (2015) PMID:26131556
